# MFS transporter, SP family, sugar:H+ symporter
KEGG ortholog K08139
Symbol: HXT

Pathways
- Meiosis - yeast (map04113)

Functional classification
- KEGG Orthology (KO) > Brite Hierarchies > Protein families: signaling and cellular processes > Transporters
- Transporters > Major facilitator superfamily (MFS) > Sugar transporters > Sugar porter (SP) family

Genes in model organisms
- Saccharomyces cerevisiae (budding yeast): RGT2, SNF3, HXT15, HXT7, HXT6, HXT3, HXT13, HXT10, HXT4, HXT1, HXT5, HXT8, HXT9, HXT16, GAL2, HXT2, HXT14, HXT17, HXT11
- Schizosaccharomyces pombe (fission yeast): ght1, ght6, ght5, ght8, ght4, ght2, ght7, ght3

Cross-references
- COG: COG0477
- TC: 2.A.1.1
